Reaction: S-adenosyl-L-homocysteine + H(+) + 7-O-methylvitexin 2''-O-beta-L-rhamnoside = S-adenosyl-L-methionine + vitexin 2''-O-beta-L-rhamnoside
Mass and charge balanced.

The same reaction in each source database:
- MetaCyc: S-adenosyl-L-methionine + vitexin 2''-O-beta-L-rhamnoside => S-adenosyl-L-homocysteine + 7-O-methylvitexin 2''-O-beta-L-rhamnoside
- Rhea: vitexin 2''-O-beta-L-rhamnoside + S-adenosyl-L-methionine = 7-O-methylvitexin 2''-O-beta-L-rhamnoside + S-adenosyl-L-homocysteine + H(+)
- ModelSEED: S-Adenosyl-L-methionine + Vitexin 2''-rhamnoside = S-Adenosyl-homocysteine + Isoswertisin 2''-rhamnoside

Names: S-adenosyl-L-methionine:vitexin-2''-O-beta-L-rhamnoside 7-O-methyltransferase; 7-O-methyltransferase; R06824; S-adenosyl-L-methionine:vitexin-2''-O-beta-L-rhamnoside; vitexin 2''-O-rhamnoside 7-O-methyltransferase
EC numbers: 2.1.1.153 (vitexin 2''-O-rhamnoside 7-O-methyltransferase)
Source identifiers: MetaCyc RXN-4981, Rhea 11432, ModelSEED rxn04639
MetaNetX MNXR149696
